pyrimidine ribonucleosides degradation

Organisms with evidence: Escherichia coli K-12 substr. MG1655, Homo sapiens
Source: MetaCyc

Identifier: PWY0-1295
Pathway class: Pyrimidine Ribonucleoside Degradation
Part of: superpathway of pyrimidine ribonucleosides degradation
Linked pathways: uracil -> Uracil Degradation
Expected taxonomic range: Metazoa; Archaea; Bacteria
Key reactions: uridine phosphorylase
References: PMID 11782482, 16769123, 10354618, 7546322, 6323418, 16751, 16098809, 16540542, 3966913, 13535735, 35970, 7877593, 8650301, 6277907, 8155674

Summary:
General Background

The predominant circulating pyrimidine in humans is uridine [PMID 8155674, 16769123]. Among different species, including man, its plasma level is strictly maintained at 3-5 μM, a concentration higher than that of other nucleosides [PMID 7877593]. Uridine, produced de novo in the liver and kedney, is circulated to other organs, where it serves as an important precursor of pyrimidine salvage pathways [PMID 35970, 6323418, 3966913, 8650301, 11782482].

Cells maintain uridine concentration by balancing its input, its salvage, and its catabolism.The main enzyme responsible for uridine catabolism is uridine phosphorylase.

About This Pathway

Uridine phosphorylase breaks down uridine to the free base uracil and to α-D-ribose-1-phosphate. Uracil is catabolized to β-alanine in a process considered to be restricted to the liver (see uracil degradation I (reductive)) [PMID 13535735, 10354618, 16098809], while α-D-ribose-1-phosphate is converted into 5-phospho-α-D-ribose 1-diphosphate (PRPP), which is used in the salvage synthesis of purine nucleotides [PMID 6277907, 7546322].

Since the phosphorylase is not capable of cleaving cytidine, this nucleoside must be deaminated to uridine before it can be used by the cell.

While the overall metabolic outcome of this pathway, the conversion of cytidine to uracil, is identical to that achieved by salvage pathways, as described in pyrimidine ribonucleosides salvage II and pyrimidine ribonucleosides salvage III, this pathway is known to function as a catabolic pathway.

Catabolic nucleoside degradation is also found in bacteria. The bacterium Escherichia coli can use both naturally occurring pyrimidine ribonucleosides ( cytidine and uridine) as total sources of carbon and energy. The amino nitrogen of cytidine (but not the ring-nitrogen of uracil) can serve as a total nitrogen source for Escherichia coli over its entire temperature range of growth. At room temperature, the ring nitrogen becomes available as a total nitrogen source via a uracil degradation pathway encoded by genes in the rut operon [PMID 16540542]. α-D-ribose-1-phosphate, after being converted to D-ribose 5-phosphate by phosphopentomutase, enters central metabolism through the nonoxidative branch of the pentose phosphate pathway.

Plants and yeast do not have uridine phosphorylase, and thus can not utilize this pathway.

Reactions in order:
1. H+ + H2O + cytidine => uridine + ammonium (EC 3.5.4.5; CYTIDEAM2-RXN)
   enzyme: cytidine deaminase [Bacillus subtilis], encoded by cdd (BSU25300); cofactors: Zn2+
   enzyme: cytidine deaminase [Homo sapiens], encoded by CDA (P32320)
   enzyme: cytidine deaminase [Saccharomyces cerevisiae], encoded by CDD1 (YLR245C); cofactors: Zn2+
   enzyme: cytidine deaminase [Escherichia coli], encoded by cdd (b2143); cofactors: Zn2+; inhibited by 5-fluoropyrimidin-2-one-ribonucleoside (competitive), pyrimidin-2-one-ribonucleoside (competitive); located in cytosol
   enzyme: cytidine deaminase [Arabidopsis thaliana], encoded by CDA1 (At2g19570); cofactors: Zn2+; inhibited by ammonium (competitive), uridine (competitive), o-phenanthroline
2. phosphate + uridine <=> α-D-ribose-1-phosphate + uracil (EC 2.4.2.2, 2.4.2.3; URPHOS-RXN)
   enzyme: uridine phosphorylase [Escherichia coli], encoded by udp (b3831); cofactors: K+; inhibited by phosphate, an acyclonucleoside analogue (competitive), ATP, α-D-ribose-1-phosphate (competitive), phosphate (competitive), uracil (competitive), a benzylacyclouridine (competitive); located in cytosol
   enzyme: uridine phosphorylase [Escherichia coli], encoded by ppnP (b0391); located in cytosol
   enzyme: uridine phosphorylase [Homo sapiens], encoded by UPP1 (Q16831)
   enzyme: uridine phosphorylase [Geobacillus stearothermophilus], encoded by pdp (P77836)
   enzyme: uridine phosphorylase [Thermococcus kodakarensis], encoded by TK1479

Genes (9): cdd, CDA, CDD1, CDA1, udp, ppnP, UPP1, pdp, TK1479
